Dietary acrylamide on kidney and liver health: Molecular mechanisms and pharmacological implications
Effects of dietary acrylamide on kidney and liver health: Molecular mechanisms and pharmacological implications. Mohammed Nazish Quasmi, et al. Toxicol Rep. 2025 Jun;14(NA). PMC11699442, F4

Common signalling pathways in acrylamide induced nephrotoxicity and hepatotoxicity causing apoptosis and cell death

Possible Homo sapiens genes, matched automatically to the figure's text: MTOR, BAX, IL6
